Novel Strategies against Hepatocellular Carcinoma through Lipid Metabolism
Novel Strategies against Hepatocellular Carcinoma through Lipid Metabolism. Yuanyuan Yang, et al. Oncol Res. 2025;33(11). PMC12573190, F1

The difference of metabolism between hepatocytes and HCC cells (by Figdraw 2.0). Compared to hepatocytes, HCC cells not only enhance endogenous fatty acid synthesis capacity but also markedly increase exogenous fatty acid uptake to meet the metabolic demands of rapid proliferation. Notably, HCC cells exhibit aberrant upregulation in both expression and activity of lipid-synthesizing enzymes (e.g., FASN, ACC) and key signaling pathways, including PI3K/AKT/mTOR. In contrast, the activity of the ABCA1 transporter responsible for lipid efflux is markedly suppressed, leading to intracellular lipid accumulation and characteristic lipid droplet formation. From an energy metabolism perspective, while normal cells primarily rely on the TCA cycle for efficient ATP production, HCC cells demonstrate the Warburg effect by preferentially utilizing enhanced glycolytic pathways for energy supply. CD36, Cluster of Differentiation 36; S1P, Sphingosine-1-phosphate; FASN, Fatty Acid Synthase; ACC, Acetyl-CoA Carboxylase; SCD1, Stearoyl-CoA desaturase 1; SREBP, Sterol Regulatory Element-Binding Protein; HMGCR, HMG-CoA reductase; ABCA1, ATP-Binding Cassette Subfamily A Member 1; FABP, Fatty Acid-Binding Protein; FATPs, Fatty Acid Transport Proteins; TCA, Tricarboxylic Acid Cycle; PI3K, Phosphatidylinositol 3-Kinase; AKT, Protein Kinase B; mTOR, Mechanistic Target of Rapamycin; HCC, Hepatocellular carcinoma

Candidate Homo sapiens genes, from OCR of the figure and alias matching: CD36, MTOR, ABCA1, HMGCR, FASN
